Candidate Homo sapiens genes, from OCR of the figure and alias matching: RPL21

Caption: KEGG signaling pathway annotation (A versus B).KEGG, Kyoto Encyclopedia of Genes and Genomes
Paper: Proteomic analysis reveals rotator cuff injury caused by oxidative stress. Tao Yuan, et al. Ther Adv Chronic Dis. 2021;12:2040622320987057. PMC7975570, F13
Pathway figure: KEGG signaling pathway annotation (A versus B).KEGG, Kyoto Encyclopedia of Genes and Genomes
